Organism: Homo sapiens
Modification: phosphorylation

Substrates and sites (the sources may list a subunit or partner of the modifying enzyme):
- CILK1: Tyr15 [PhosphoSite, REACH, SIGNOR; PMID 30782830]
- CTNNB1: Tyr142 [PhosphoSite, REACH, Sparser; PMID 22558232, 33605517]
- [this protein]: Tyr465 [HPRD, KEA; PMID 11294897, 19901323]; Tyr535 [HPRD, KEA; PMID 11294897, 19901323]; Tyr536 [HPRD, KEA; PMID 11294897, 19901323]; Tyr577 [HPRD, KEA, SIGNOR, phosphoELM; PMID 11294897, 19901323]; Tyr579 [HPRD, PhosphoSite, phosphoELM]; Tyr612 [HPRD, KEA; PMID 11294897, 19901323]; Tyr647 [HPRD, KEA, PhosphoSite, RLIMS-P, SIGNOR, phosphoELM; PMID 11294897, 19901323, 8754806]; Tyr648 [BEL-Large-Corpus, HPRD, KEA, PhosphoSite, SIGNOR, phosphoELM; PMID 11294897, 19901323, 8754806]; Tyr649 [HPRD, PhosphoSite, phosphoELM]; Tyr650 [HPRD, PhosphoSite, phosphoELM]; Tyr658 [KEA; PMID 11294897]; Tyr724 [BEL-Large-Corpus, HPRD, KEA, PhosphoSite, SIGNOR, phosphoELM; PMID 11294897, 19901323]; Tyr726 [HPRD, PhosphoSite, phosphoELM]; Tyr760 [HPRD, KEA, SIGNOR, phosphoELM; PMID 11294897]; Tyr762 [HPRD, PhosphoSite, phosphoELM]; Tyr770 [BEL-Large-Corpus, HPRD, KEA, SIGNOR, phosphoELM; PMID 11294897]; Tyr772 [HPRD, PhosphoSite, phosphoELM]
- GLO1: Tyr136 [SIGNOR; PMID 34838714]
- PLCG1: Tyr771 [KEA; PMID 12601080, 15144186, 15592455, 16038803, 1689310, 1708307, 7682059, 8657103]; Tyr783 [KEA, REACH; PMID 12601080, 16038803, 16126727, 16153436, 1689310, 1708307, 7682059, 8657103, 8885868, 29030113]; Tyr1253 [KEA; PMID 12601080, 15144186, 1689310, 17081983, 1708307, 7682059, 8885868]; Tyr1254 [KEA; PMID 12601080, 15144186, 1689310, 17081983, 1708307, 7682059, 8885868]
- PTEN: Tyr240 [HPRD, PhosphoSite, SIGNOR, phosphoELM; PMID 22891331]
- RPS6KA3: Tyr488 [KEA, PhosphoSite, phosphoELM; PMID 18156174]; Tyr529 [KEA, PhosphoSite, REACH, RLIMS-P, Sparser; PMID 18156174, 17785199, 19223461, 23936765]
- STAT1: Tyr701 [HPRD, KEA, PhosphoSite, REACH, RLIMS-P, SIGNOR, phosphoELM; PMID 10918587, 11294897, 11839738, 12637327, 12817007, 15322115, 7543024, 7657660, 7690989, 10748192, 10982844, 11152457, 11438544, 7592750, 9355737, 19088846, 29030113]
- STAT3: Tyr704 [HPRD, KEA; PMID 10918587, 11294897, 11350938, 11940572, 12244095, 12576423, 12626508, 14551213, 17016520, 17389395, 19901323, 8626374]; Tyr705 [HPRD, KEA, PhosphoSite, REACH, SIGNOR, phosphoELM; PMID 10918587, 11294897, 11350938, 11940572, 12244095, 12576423, 12626508, 14551213, 16497976, 17016520, 17389395, 19901323, 8626374, 11429593, 11850821, 15592455, 8272872, 9083098, 9305919, 9566874, 9582023, 29030113]
- TET2: Tyr1902 [PhosphoSite, REACH, SIGNOR; PMID 33097695]

Enzyme: FGFR3
Protein name: Fibroblast growth factor receptor 3